# BirA regulon

Organism: Pseudomonas mendocina ymp
Source: RegPrecise 3
Regulator type: Transcription factor
Regulation mode: repressor
Size: 6 genes in 2 operons
Method: comparative genomics reconstruction; positions are relative to the first gene's start codon

Regulated operons:
- bioB-bioF-bioH-bioC. Site: TCGTCAACC-(14)-GGTTGACAG at -119 (score 8.2). Genes: bioB (Pmen_4088): Biotin synthase (EC 2.8.1.6); bioF (Pmen_4087): 8-amino-7-oxononanoate synthase (EC 2.3.1.47); bioH (Pmen_4086): hypothetical protein; bioC (Pmen_4085): Biotin synthesis protein bioC.
- Pmen_4089-COG1040. Site: CTGTCAACC-(14)-GGTTGACGA at -107 (score 8.2). Genes: Pmen_4089: Permeases of the major facilitator superfamily; COG1040 (Pmen_4090): Competence protein F homolog, phosphoribosyltransferase domain; protein YhgH required for utilization of DNA as sole source of carbon and energy.

Biological process: Biotin biosynthesis
Effector: Biotin
Regulator family: BirA
Regulator locus tag: Pmen_3926
Regulog: BirA - Pseudomonadaceae
